A lipid-related gene of Arabidopsis thaliana (LIPID MAPS Proteome Database).

EC Number: 2.3.3.8
Catalytic Activity: ADP + phosphate + acetyl-CoA + oxaloacetate = ATP + citrate + CoA.
Function: ATP citrate-lyase is the primary enzyme responsible for the synthesis of cytosolic acetyl-CoA, used for the elongation of fatty acids and biosynthesis of isoprenoids, flavonoids and malonated derivatives. May supply substrate to the cytosolic acetyl-CoA carboxylase, which generates the malonyl-CoA used for the synthesis of a multitude of compounds, including very long chain fatty acids and flavonoids. Required for normal growth and development and elongation of C18 fatty acids to C20 to C24 fatty acids in seeds. n contrast to all known animal ACL enzymes having a homomeric structure, plant ACLs are composed of alpha and beta chains. {ECO:0000269 PubMed:12376641}.
Similarity: Belongs to the succinate/malate CoA ligase alpha subunit family. {ECO:0000305}.
Subcellular Location: Cytoplasm, cytosol {ECO:0000269 PubMed:12376641}.
Subunit: Heterooctamer of 4 alpha and 4 beta chains. {ECO:0000305 PubMed:12376641}.
Tissue Specificity: Expressed in trichomes, epidermal leaf cells, anther tapetal cells, stigma and in young vascular bundles of expanding leaves, cotyledons, roots, pedicel of flowers and siliques. {ECO:0000269 PubMed:12376641}.
KEGG pathways: Biosynthesis of secondary metabolites; Citrate cycle (TCA cycle); Metabolic pathways
GO function: ATP binding (IEA); ATP citrate synthase activity (IDA); metal ion binding (IEA); succinate-CoA ligase (ADP-forming) activity (IEA)
GO process: acetyl-CoA biosynthetic process (TAS); cellular carbohydrate metabolic process (IEA); lipid metabolic process (IEA)
GO component: citrate lyase complex (IDA); cytosol (IDA); plasma membrane (IDA)
Domains: ATP-citrate lyase/succinyl-CoA ligase; ATP-citrate lyase/succinyl-CoA ligase, active site; Citrate synthase-like; Citrate synthase-like, core; Citrate synthase-like, large alpha subdomain; Citrate synthase-like, small alpha subdomain; NAD(P)-binding domain; Succinyl-CoA ligase, alpha subunit; Succinyl-CoA synthetase, beta subunit, conserved site; Succinyl-CoA synthetase-like

Name of this entry: ACLB-2, ATP citrate lyase subunit B 2 (Arabidopsis thaliana).